Pyridoxal 5'-phosphate salvage in Shewanella baltica (strain OS195)

Class: Cofactor metabolism

Sub-pathway: pyridoxal 5'-phosphate from pyridoxamine 5'-phosphate
Step 1 of 1: Pyridoxine/pyridoxamine 5'-phosphate oxidase, gene pdxH (Sbal195_1807), UniProt A9KY72, EC 1.4.3.5
  pyridoxamine 5'-phosphate + O2 + H2O = pyridoxal 5'-phosphate + H2O2 + NH4(+) [RHEA:15817]
  pyridoxine 5'-phosphate + O2 = pyridoxal 5'-phosphate + H2O2 [RHEA:15149]
  Cofactors: FMN
  Function: Catalyzes the oxidation of either pyridoxine 5'-phosphate (PNP) or pyridoxamine 5'-phosphate (PMP) into pyridoxal 5'-phosphate (PLP).
  Evidence for the pathway: by sequence model

Sub-pathway: pyridoxal 5'-phosphate from pyridoxine 5'-phosphate
Step 1 of 1: Pyridoxine/pyridoxamine 5'-phosphate oxidase, gene pdxH (Sbal195_1807), UniProt A9KY72, EC 1.4.3.5
  pyridoxamine 5'-phosphate + O2 + H2O = pyridoxal 5'-phosphate + H2O2 + NH4(+) [RHEA:15817]
  pyridoxine 5'-phosphate + O2 = pyridoxal 5'-phosphate + H2O2 [RHEA:15149]
  Cofactors: FMN
  Function: Catalyzes the oxidation of either pyridoxine 5'-phosphate (PNP) or pyridoxamine 5'-phosphate (PMP) into pyridoxal 5'-phosphate (PLP).
  Evidence for the pathway: by sequence model
